A drug group

This drug group is Hyaluronic acid.
KEGG drug group DG00380

Members
  D08043  Hyaluronic acid (BAN)
  D03354  Hyaluronate sodium (USAN); Purified sodium hyaluronate (JP19); Sodium hyaluronate (JAN)  <JP>

Comment
  ATC code: D03AX05 M09AX01 R01AX09 S01KA01
